# AURKA

Organism: Mus musculus
Source: iPTMnet
Note: the organism is that of the substrates

Substrates (phosphorylation sites) (1):
- Cpeb1 (cytoplasmic polyadenylation element binding protein 1): T171 (UniProt); PMID 11980711
